Organism: Shewanella putrefaciens (strain CN-32 / ATCC BAA-453)

Sub-pathway: pyridoxal 5'-phosphate from pyridoxamine 5'-phosphate
Step 1 of 1: Pyridoxine/pyridoxamine 5'-phosphate oxidase, gene pdxH (Sputcn32_1649), UniProt A4Y5Z1, EC 1.4.3.5
  pyridoxamine 5'-phosphate + O2 + H2O = pyridoxal 5'-phosphate + H2O2 + NH4(+) [RHEA:15817]
  pyridoxine 5'-phosphate + O2 = pyridoxal 5'-phosphate + H2O2 [RHEA:15149]
  Cofactors: FMN
  Function: Catalyzes the oxidation of either pyridoxine 5'-phosphate (PNP) or pyridoxamine 5'-phosphate (PMP) into pyridoxal 5'-phosphate (PLP).
  Evidence for the pathway: by sequence model

Sub-pathway: pyridoxal 5'-phosphate from pyridoxine 5'-phosphate
Step 1 of 1: Pyridoxine/pyridoxamine 5'-phosphate oxidase, gene pdxH (Sputcn32_1649), UniProt A4Y5Z1, EC 1.4.3.5
  pyridoxamine 5'-phosphate + O2 + H2O = pyridoxal 5'-phosphate + H2O2 + NH4(+) [RHEA:15817]
  pyridoxine 5'-phosphate + O2 = pyridoxal 5'-phosphate + H2O2 [RHEA:15149]
  Cofactors: FMN
  Evidence for the pathway: by sequence model

Pathway: pyridoxal 5'-phosphate salvage (cofactor metabolism) in Shewanella putrefaciens (strain CN-32 / ATCC BAA-453).
